Protein: Stat5b (signal transducer and activator of transcription 5B)
Species: Mus musculus
Database: PhosphoSitePlus regulatory sites
Protein type: DNA-binding; Oncoprotein; Transcription factor
UniProt: P42232

Modified sites with a known effect (2):
- Y699 phosphorylation: TAKAADGyVKPQIKQ | function: activity, induced | process: carcinogenesis, induced; transcription, induced; transcription, altered; cell growth, altered | PMID 10706883; 12091337; 34535769
- S730 phosphorylation: TYMDQAPsPVVCPQA | function: activity, induced | PMID 12091337
